EC 3.4.24.15: thimet oligopeptidase (BRENDA) (part 1 of 6)
Reaction: Preferential cleavage of bonds with hydrophobic residues at P1, P2 and P3' and a small residue at P1' in substrates of 5-15 residues
Class: Hydrolases > Acting on peptide bonds (peptidases) > Metalloendopeptidases
Synonyms: BIE, bradykinin-inactivating endopeptidase, EC 3.4.22.19, EC 3.4.99.31, endo-oligopeptidase A, endooligopeptidase A, endopeptidase 24-15, endopeptidase 24.15, endopeptidase EC 3.4.24.15, EOPA, EP 24.15, EP24.15, MdpA, metallo-dipeptidase aeruginosa, metalloendopeptidase 24.15, metalloendopeptidase EC 3.4.24.15, metallopeptidase, More, MP78, neutral endopeptidase 24.15, PA4498, peptidase, thimet oligo-, Pz peptidase A, Pz peptidase B, Pz-peptidase, Pz-peptidase A, soluble metallo-endopeptidase, soluble metallopeptidase, thimet oligopeptidase, thimet peptidase, thimet-oligopeptidase, thiol-dependent metalloendopeptidase, TOP

Protein in Rattus norvegicus: studied in [Dahms 1992, McKie 1995, Tisljar 1990, Orlowski 1989, Barrett 1995, Pierotti 1990, Orlowski 1983, Shrimpton 2000, Oliveira 2001, Steer 2002, Portaro 2001, Lew 2001, Rioli 2003, Molina 2000, Oliveira 2005, Jeske 2006, Ahmed 2005, Machado 2007, Demasi 2008, Bruce 2008, Berti 2009, Wu 1997, Cleverly 2010]; Thop1 (P24155) [Sigman 2003, Sigman 2005, Dalio 2012, Simoes 2014, Pereira 2013, Icimoto 2017]; recombinat enzyme [Saric 2004]
Natural substrates and products in Rattus norvegicus: proposed role in formation of enkephalins [Barrett 1995]; enzyme is involved in degradation of proteasomal products of 9-17 residues [Saric 2004]; enzyme modulates intracellular, peptidergic signaling cascades through type 2 bradykinin receptor [Jeske 2006]; enzyme oligomerization, induced by S-glutathionylation, has a regulatory function, overview [Demasi 2008]; ELFADKVPKTAENFR + 2 H2O -> ELFADKVPKTA + Glu-Asn + Phe-Arg (intracellular peptide identified as a substrate by incubation of HEK-293 cell extract with recombinant enzyme. Peptide is derived from peptidylprolyl isomerase A) [Berti 2009]; GFGDLKSPAGLQV + H2O -> GFGDLK + SPAGLQV (intracellular peptide identified as a substrate by incubation of HEK-293 cell extract with recombinant enzyme. Peptide is derived from eukaryotic translation elongation factor 1beta2) [Berti 2009]; IHSLPPEGKLG -> IHSLPPE + GKLG (intracellular peptide identified as a substrate by incubation of HEK-293 cell extract with recombinant enzyme. Peptide is derived from cytochrome c oxidase subunit VIII) [Berti 2009]; KDIEDVFYKY -> KDIEDVF + YKY (intracellular peptide identified as a substrate by incubation of HEK-293 cell extract with recombinant enzyme. Peptide is derived from arginine/serine-rich splicing factor 1) [Berti 2009]; identification of intracellular substrates by incubation of HEK-293 cell extract with recombinant enzyme or by overexpression of enzyme in HEK-293 cells. A majority of the potential substrate peptides are 9-11 amino acids in length [Berti 2009]; SAMTEEAAVAIKAMAK + H2O -> SAMTEEAAVAIK + AMAK (intracellular peptide identified as a substrate by incubation of HEK-293 cell extract with recombinant enzyme. Peptide is derived from eukaryotic translation initiation factor 5A) [Berti 2009]; pyroGlu-His-Trp-Ser-Tyr-Gly-Leu-Arg-Pro-Gly + H2O -> pyroGlu-His-Trp-Ser-Tyr + Gly-Leu-Arg-Pro-Gly (gonadotropin-releasing hormone, the enzyme degrades gonadotropin-releasing hormone, GnRH, by cleaving the central Tyr5-Gly6 bond) [Wu 1997]; pyroGlu-His-Trp-Ser-Tyr-Gly-Leu-Arg-Pro-Gly + H2O -> pyroGlu-His-Trp-Ser-Tyr + Gly-Leu-Arg-Pro-Gly + ? (i.e. luteinizing hormone-releasing hormone or LHRH-I, EP24.15 can convert the decapeptide LHRH-I to the active pentapeptide LHRH-(15). EP24.15 has a biomodulating action, forming a peptide product that opposes the action of its parent peptide; product: i.e. luteinizing hormone-releasing hormone(1-5) or LHRH-(1-5), the fragment does not bind to LHRH-receptor instead it has antagonistic properties at the N-methyl-D-aspartic acid receptor) [Cleverly 2010]
Natural substrates and products in Rattus norvegicus: alpha-neoendorphin + H2O -> ? [Dalio 2012]; beta-neoendorphin + H2O -> ? [Dalio 2012]; dynorphin 1-8 + H2O -> ? [Dalio 2012]; gondotropin-releasing hormone + H2O -> ? [Dalio 2012]; angiotensin I + H2O -> angiotensin-(1-7) + ? [Pereira 2013]
Substrates and products in Rattus norvegicus: Ala-Gly-Cys-Lys-Asn-Phe-Phe-Trp-Lys-Thr-Phe-Thr-Ser-Cys + H2O -> ? (i.e. somatostatin, cleavage sites: Asn5-Phe6, Phe6-Phe7 and Thr10-Phe11) [Dahms 1992]; Arg-Pro-Lys-Pro-Gln-Gln-Phe-Phe-Gly-Leu-Met + H2O -> peptide fragments (i.e. substance P, cleavage sites: Gln5-Gln6, Phe7-Phe8, Phe8-Gly9) [Dahms 1992]; Arg-Pro-Pro-Gly-Phe-Ser-Pro-Phe-Arg + H2O -> Arg-Pro-Pro-Gly-Phe + Ser-Pro-Phe-Arg (i.e. bradykinin, cleavage site: Phe5-Ser6) [Dahms 1992, Orlowski 1989, Orlowski 1983]; Asp-Arg-Val-Tyr-Ile-His-Pro-Phe + H2O -> Asp-Arg-Val-Tyr + Ile-His-Pro-Phe (i.e. angiotensin II, cleavage site: Tyr4-Ile5) [Dahms 1992]; cholecystokinin-8 -> peptide fragments (sulfated) [Dahms 1992]; corticotropin-like intermediate lobe peptide -> peptide fragments [Dahms 1992]; pGlu-His-Trp-Ser-Tyr-Gly-Leu-Arg-Pro-Gly-NH2 + H2O -> pGlu-His-Trp-Ser-Tyr + Gly-Leu-Arg-Pro-Gly-NH2 (i.e. luteinizing hormone-releasing hormone) [Dahms 1992, Orlowski 1989]; pGlu-Leu-Tyr-Glu-Asn-Lys-Pro-Arg-Arg-Pro-Tyr-Ile-Leu -> pGlu-Leu-Tyr-Glu-Asn-Lys-Pro-Arg + Arg-Pro-Tyr-Ile-Leu (i.e. neurotensin) [Dahms 1992, McKie 1995, Orlowski 1989, Barrett 1995]; Tyr-Gly-Gly-Phe-Leu-Arg-Arg-Ile + H2O -> Tyr-Gly-Gly-Phe-Leu + Arg-Arg-Ile [Dahms 1992]; vasoactive intestinal peptide -> peptide fragments [Dahms 1992]; 2,4-dinitrophenyl-Pro-Leu-Gly-Pro-Trp-D-Lys -> ? [McKie 1995]; 7-methoxycoumarin-3-carboxylyl-Pro-Leu-Gly-Pro-(2,4-ditritrophenyl)Lys -> ? [McKie 1995]; Arg-Pro-Pro-Gly-Phe-Ser-Pro-Phe-Arg + H2O -> Arg-Pro-Pro-Gly-Phe + Ser-Pro-Phe-Arg [McKie 1995]; benzoyl-Gly-Ala-Ala-Phe-p-aminobenzoate -> benzoyl-Gly + Ala-Ala-Phe-p-aminobenzoate [McKie 1995, Orlowski 1989, Barrett 1995, Orlowski 1983]; o-aminobenzoyl-Gly-Gly-Phe-Leu-Arg-Arg-N-(2,4-dinitrophenyl)ethylenediamine -> ? [McKie 1995]; phenylazobenzyloxycarbonyl-Pro-Leu-Gly-Pro-D-Arg -> ? [McKie 1995]; Tyr-Gly-Gly-Phe-Leu-Arg-Arg-Ile + H2O -> Tyr-Gly-Gly-Phe-Leu + Arg-Arg-Ile (i.e. dynorphin A(1-8)) [McKie 1995, Orlowski 1989]; adrenorphin -> peptide fragments [Orlowski 1989]; benzoyl-Gly-Ala-Ala-Gly + H2O -> benzoyl-Gly + Ala-Ala-Gly [Orlowski 1989]; benzoyl-Gly-Ala-Ala-Gly-p-aminobenzoate -> benzoyl-Gly + Ala-Ala-Gly-p-aminobenzoate [Orlowski 1989, Orlowski 1983]; benzoyl-Gly-Ala-Ala-Leu-p-aminobenzoate -> benzoyl-Gly + Ala-Ala-Leu-p-aminobenzoate [Orlowski 1989, Orlowski 1983]; benzoyl-Gly-Gly-Ala-Phe-p-aminobenzoate -> benzoyl-Gly + Gly-Ala-Phe-p-aminobenzoate [Orlowski 1989, Orlowski 1983]; benzoyl-Gly-Phe-Ala-Ala-Phe-p-aminobenzoate -> benzoyl-Gly-Phe + Ala-Ala-Phe-p-aminobenzoate (inactive with benzoyl-Gly-D-Phe-Ala-Ala-Phe-p-aminobenzoate) [Orlowski 1989]
Substrates and products in Rattus norvegicus: benzoyl-Gly-Phe-Ala-Phe-p-aminobenzoate -> benzoyl-Gly + Phe-Ala-Phe-p-aminobenzoate [Orlowski 1989, Orlowski 1983]; Met-enkephalin-Arg6-Gly7-Leu8 -> ? [Orlowski 1989]; cleaves preferentially bonds on the carboxyl side of hydrophobic amino acids [Orlowski 1989]; tert-butoxycarbonyl-Phe-Ala-Ala-Phe-p-aminobenzoate -> tert-butoxycarbonyl-Phe + Ala-Ala-Phe-p-aminobenzoate [Orlowski 1989, Orlowski 1983]; Tyr-Gly-Gly-Phe-Leu-Arg-Lys-Tyr-Pro -> Tyr-Gly-Gly-Phe-Leu + Arg-Lys-Tyr-Pro (beta-neoendorphin) [Orlowski 1989]; (7-methoxycoumarin-4-yl)acetyl-Gly-Gly-Phe-Ile-Arg-Arg-Ala-Lys-dinitrophenyl -> (7-methoxycoumarin-4-yl)acetyl-Gly-Gly-Phe-Ile + Arg-Arg-Ala-Lys-dinitrophenyl [Barrett 1995]; (7-methoxycoumarin-4-yl)acetyl-Gly-Gly-Phe-Leu-Arg-Arg-Ala-Lys-dinitrophenyl -> (7-methoxycoumarin-4-yl)acetyl-Gly-Gly-Phe-Leu + Arg-Arg-Ala-Lys-dinitrophenyl [Barrett 1995]; 4-phenylazobenzyloxycarbonyl-Pro-Leu-Gly-Pro-Arg -> 4-phenylazobenzyloxycarbonyl-Pro-Leu + Gly-Pro-Arg [Barrett 1995]; 7-methoxycoumarin-3-carboxylyl-Pro-Leu-Gly-Pro-D-Lys-dinitrophenyl -> 7-methoxycoumarin-3-carboxylyl-Pro-Leu + Gly-Pro-D-Lys-dinitrophenyl [Barrett 1995]; dinitrophenyl-Pro-Leu-Gly-Pro-Trp-D-Lys -> dinitrophenyl-Pro-Leu + Gly-Pro-Trp-D-Lys [Barrett 1995]; Tyr-Gly-Gly-Phe-Leu-Arg-Arg-Ile-Arg-Pro-Lys-Leu-Lys-Trp-Asp-Asn-Gln + H2O -> ? (dynorphin 1-17) [Barrett 1995]; Arg-Pro-Lys-Pro-Gln-Gln-Phe-Phe-Gly-Leu-Met + H2O -> peptide fragments (cleavage sites: Pro4-Gln5, Phe8-Gly9 and Phe7-Phe8) [Orlowski 1983]; benzoyl-Arg-Ala-Ala-Phe-p-aminobenzoate -> benzoyl-Arg + Ala-Ala-Phe-p-aminobenzoate [Orlowski 1983]; benzoyl-Asp-Ala-Ala-Phe-p-aminobenzoate -> benzoyl-Asp + Ala-Ala-Phe-p-aminobenzoate [Orlowski 1983]; benzoyl-Gly-Arg-Ala-Ala-Phe-4-aminobenzoate + H2O -> benzoyl-Gly-Arg + Ala-Ala-Phe-4-aminobenzoate [Orlowski 1983]; benzoyl-Gly-Arg-Ala-Ala-Phe-4-aminobenzoate + H2O -> ? [Orlowski 1983]; benzoyl-Gly-Asp-Ala-Ala-Phe-4-aminobenzoate + H2O -> benzoyl-Gly-Asp + Ala-Ala-Phe-4-aminobenzoate [Orlowski 1983]; benzoyl-Gly-Asp-Ala-Ala-Phe-4-aminobenzoate + H2O -> ? [Orlowski 1983]; benzoyl-Gly-Lys-Arg-Ala-Ala-Phe-p-aminobenzoate -> benzoyl-Gly-Lys-Arg + Ala-Ala-Phe-p-aminobenzoate [Orlowski 1983]; benzoyl-Gly-Phe-Ala-Ala-Phe-p-aminobenzoate -> benzoyl-Gly-Phe + Ala-Ala-Phe-p-aminobenzoate [Orlowski 1983]; benzoyl-Gly-Phe-Phe-Ala-Ala-Phe-p-aminobenzoate -> benzoyl-Gly-Phe-Phe + Ala-Ala-Phe-p-aminobenzoate [Orlowski 1983]; luliberin -> peptide fragments [Orlowski 1983]
Substrates and products in Rattus norvegicus: no hydrolysis of Met-enkephalin [Orlowski 1983]; pGlu-Leu-Tyr-Glu-Asn-Lys-Pro-Arg-Arg-Pro-Tyr-Ile-Leu -> pGlu-Leu-Tyr-Glu-Asn-Lys-Pro-Arg + Arg-Pro-Tyr-Ile-Leu [Orlowski 1983]; 7-methoxycoumaryl-4-acetyl-Pro-Leu-Gly-Pro-D-Lys-(2,4-dinitrophenyl) + H2O -> ? [Shrimpton 2000]; (o-aminobenzoyl)-AFSPFRQ-(N-(2,4-dinitrophenyl)ethylenediamine) + H2O -> (o-aminobenzoyl)-AFSP + FRQ-(N-(2,4-dinitrophenyl)ethylenediamine) + (o-aminobenzoyl)-AF + SPFRQ-(N-(2,4-dinitrophenyl)ethylenediamine) [Oliveira 2001]; (o-aminobenzoyl)-DFSPFRQ-(N-(2,4-dinitrophenyl)ethylenediamine) + H2O -> (o-aminobenzoyl)-DFSP + FRQ-(N-(2,4-dinitrophenyl)ethylenediamine) + (o-aminobenzoyl)-DF + SPFRQ-(N-(2,4-dinitrophenyl)ethylenediamine) [Oliveira 2001]; (o-aminobenzoyl)-EFSPFRQ-(N-(2,4-dinitrophenyl)ethylenediamine) + H2O -> (o-aminobenzoyl)-EFSP + FRQ-(N-(2,4-dinitrophenyl)ethylenediamine) + (o-aminobenzoyl)-EF + SPFRQ-(N-(2,4-dinitrophenyl)ethylenediamine) [Oliveira 2001]; (o-aminobenzoyl)-FFSPFRQ-(N-(2,4-dinitrophenyl)ethylenediamine) + H2O -> (o-aminobenzoyl)-FFSP + FRQ-(N-(2,4-dinitrophenyl)ethylenediamine) [Oliveira 2001]; (o-aminobenzoyl)-GASPFRQ-(N-(2,4-dinitrophenyl)ethylenediamine) + H2O -> (o-aminobenzoyl)-GASP + FRQ-(N-(2,4-dinitrophenyl)ethylenediamine) [Oliveira 2001]; (o-aminobenzoyl)-GDSPFRQ-(N-(2,4-dinitrophenyl)ethylenediamine) + H2O -> (o-aminobenzoyl)-GDSP + FRQ-(N-(2,4-dinitrophenyl)ethylenediamine) [Oliveira 2001]; (o-aminobenzoyl)-GESPFRQ-(N-(2,4-dinitrophenyl)ethylenediamine) + H2O -> (o-aminobenzoyl)-GESP + FRQ-(N-(2,4-dinitrophenyl)ethylenediamine) [Oliveira 2001]; (o-aminobenzoyl)-GFAPFRQ-(N-(2,4-dinitrophenyl)ethylenediamine) + H2O -> (o-aminobenzoyl)-GFAP + FRQ-(N-(2,4-dinitrophenyl)ethylenediamine) [Oliveira 2001]; (o-aminobenzoyl)-GFDPFRQ-(N-(2,4-dinitrophenyl)ethylenediamine) + H2O -> (o-aminobenzoyl)-GFDP + FRQ-(N-(2,4-dinitrophenyl)ethylenediamine) [Oliveira 2001]; (o-aminobenzoyl)-GFEPFRQ-(N-(2,4-dinitrophenyl)ethylenediamine) + H2O -> (o-aminobenzoyl)-GFEP + FRQ-(N-(2,4-dinitrophenyl)ethylenediamine) [Oliveira 2001]; (o-aminobenzoyl)-GFFPFRQ-(N-(2,4-dinitrophenyl)ethylenediamine) + H2O -> (o-aminobenzoyl)-GFFP + FRQ-(N-(2,4-dinitrophenyl)ethylenediamine) [Oliveira 2001]; (o-aminobenzoyl)-GFHPFRQ-(N-(2,4-dinitrophenyl)ethylenediamine) + H2O -> (o-aminobenzoyl)-GFHP + FRQ-(N-(2,4-dinitrophenyl)ethylenediamine) [Oliveira 2001]; (o-aminobenzoyl)-GFIPFRQ-(N-(2,4-dinitrophenyl)ethylenediamine) + H2O -> (o-aminobenzoyl)-GFIP + FRQ-(N-(2,4-dinitrophenyl)ethylenediamine) [Oliveira 2001]
Substrates and products in Rattus norvegicus: (o-aminobenzoyl)-GFLPFRQ-(N-(2,4-dinitrophenyl)ethylenediamine) + H2O -> (o-aminobenzoyl)-GFLP + FRQ-(N-(2,4-dinitrophenyl)ethylenediamine) [Oliveira 2001]; (o-aminobenzoyl)-GFNPFRQ-(N-(2,4-dinitrophenyl)ethylenediamine) + H2O -> (o-aminobenzoyl)-GFNP + FRQ-(N-(2,4-dinitrophenyl)ethylenediamine) [Oliveira 2001]; (o-aminobenzoyl)-GFPPFRQ-(N-(2,4-dinitrophenyl)ethylenediamine) + H2O -> (o-aminobenzoyl)-GFPP + FRQ-(N-(2,4-dinitrophenyl)ethylenediamine) [Oliveira 2001]; (o-aminobenzoyl)-GFQPFRQ-(N-(2,4-dinitrophenyl)ethylenediamine) + H2O -> (o-aminobenzoyl)-GFQP + FRQ-(N-(2,4-dinitrophenyl)ethylenediamine) [Oliveira 2001]; (o-aminobenzoyl)-GFRPFRQ-(N-(2,4-dinitrophenyl)ethylenediamine) + H2O -> (o-aminobenzoyl)-GFRP + FRQ-(N-(2,4-dinitrophenyl)ethylenediamine) [Oliveira 2001]; (o-aminobenzoyl)-GFSAFRQ-(N-(2,4-dinitrophenyl)ethylenediamine) + H2O -> (o-aminobenzoyl)-GFSA + FRQ-(N-(2,4-dinitrophenyl)ethylenediamine) [Oliveira 2001]; (o-aminobenzoyl)-GFSDFRQ-(N-(2,4-dinitrophenyl)ethylenediamine) + H2O -> (o-aminobenzoyl)-GFSD + FRQ-(N-(2,4-dinitrophenyl)ethylenediamine) [Oliveira 2001]; (o-aminobenzoyl)-GFSEFRQ-(N-(2,4-dinitrophenyl)ethylenediamine) + H2O -> (o-aminobenzoyl)-GFSE + FRQ-(N-(2,4-dinitrophenyl)ethylenediamine) [Oliveira 2001]; (o-aminobenzoyl)-GFSFFRQ-(N-(2,4-dinitrophenyl)ethylenediamine) + H2O -> (o-aminobenzoyl)-GFSF + FRQ-(N-(2,4-dinitrophenyl)ethylenediamine) [Oliveira 2001]; (o-aminobenzoyl)-GFSHFRQ-(N-(2,4-dinitrophenyl)ethylenediamine) + H2O -> (o-aminobenzoyl)-GFSH + FRQ-(N-(2,4-dinitrophenyl)ethylenediamine) [Oliveira 2001]; (o-aminobenzoyl)-GFSLFRQ-(N-(2,4-dinitrophenyl)ethylenediamine) + H2O -> (o-aminobenzoyl)-GFSL + FRQ-(N-(2,4-dinitrophenyl)ethylenediamine) [Oliveira 2001]; (o-aminobenzoyl)-GFSNFRQ-(N-(2,4-dinitrophenyl)ethylenediamine) + H2O -> (o-aminobenzoyl)-GFSN + FRQ-(N-(2,4-dinitrophenyl)ethylenediamine) [Oliveira 2001]; (o-aminobenzoyl)-GFSPARQ-(N-(2,4-dinitrophenyl)ethylenediamine) + H2O -> (o-aminobenzoyl)-GFSP + ARQ-(N-(2,4-dinitrophenyl)ethylenediamine) [Oliveira 2001]; (o-aminobenzoyl)-GFSPDRQ-(N-(2,4-dinitrophenyl)ethylenediamine) + H2O -> (o-aminobenzoyl)-GFSP + DRQ-(N-(2,4-dinitrophenyl)ethylenediamine) + (o-aminobenzoyl)-GF + SPDRQ-(N-(2,4-dinitrophenyl)ethylenediamine) [Oliveira 2001]; (o-aminobenzoyl)-GFSPERQ-(N-(2,4-dinitrophenyl)ethylenediamine) + H2O -> (o-aminobenzoyl)-GFSP + ERQ-(N-(2,4-dinitrophenyl)ethylenediamine) + (o-aminobenzoyl)-GF + SPERQ-(N-(2,4-dinitrophenyl)ethylenediamine) [Oliveira 2001]
Substrates and products in Rattus norvegicus: (o-aminobenzoyl)-GFSPFAQ-(N-(2,4-dinitrophenyl)ethylenediamine) + H2O -> (o-aminobenzoyl)-GFSP + FAQ-(N-(2,4-dinitrophenyl)ethylenediamine) [Oliveira 2001]; (o-aminobenzoyl)-GFSPFDQ-(N-(2,4-dinitrophenyl)ethylenediamine) + H2O -> (o-aminobenzoyl)-GF + SPFDQ-(N-(2,4-dinitrophenyl)ethylenediamine) [Oliveira 2001]; (o-aminobenzoyl)-GFSPFEQ-(N-(2,4-dinitrophenyl)ethylenediamine) + H2O -> (o-aminobenzoyl)-GFSP + FEQ-(N-(2,4-dinitrophenyl)ethylenediamine) + (o-aminobenzoyl)-GF + SPFEQ-(N-(2,4-dinitrophenyl)ethylenediamine) [Oliveira 2001]; (o-aminobenzoyl)-GFSPFFQ-(N-(2,4-dinitrophenyl)ethylenediamine) + H2O -> (o-aminobenzoyl)-GFSP + FFQ-(N-(2,4-dinitrophenyl)ethylenediamine) [Oliveira 2001]; (o-aminobenzoyl)-GFSPFHQ-(N-(2,4-dinitrophenyl)ethylenediamine) + H2O -> (o-aminobenzoyl)-GFSP + FHQ-(N-(2,4-dinitrophenyl)ethylenediamine) + (o-aminobenzoyl)-GF + SPFHQ-(N-(2,4-dinitrophenyl)ethylenediamine) [Oliveira 2001]; (o-aminobenzoyl)-GFSPFIQ-(N-(2,4-dinitrophenyl)ethylenediamine) + H2O -> (o-aminobenzoyl)-GFSP + FIQ-(N-(2,4-dinitrophenyl)ethylenediamine) [Oliveira 2001]; (o-aminobenzoyl)-GFSPFLQ-(N-(2,4-dinitrophenyl)ethylenediamine) + H2O -> (o-aminobenzoyl)-GFSP + FLQ-(N-(2,4-dinitrophenyl)ethylenediamine) [Oliveira 2001]; (o-aminobenzoyl)-GFSPFNQ-(N-(2,4-dinitrophenyl)ethylenediamine) + H2O -> (o-aminobenzoyl)-GFSP + FNQ-(N-(2,4-dinitrophenyl)ethylenediamine) + (o-aminobenzoyl)-GF + SPFNQ-(N-(2,4-dinitrophenyl)ethylenediamine) [Oliveira 2001]; (o-aminobenzoyl)-GFSPFPQ-(N-(2,4-dinitrophenyl)ethylenediamine) + H2O -> (o-aminobenzoyl)-GFSP + FPQ-(N-(2,4-dinitrophenyl)ethylenediamine) + (o-aminobenzoyl)-GF + SPFPQ-(N-(2,4-dinitrophenyl)ethylenediamine) [Oliveira 2001]; (o-aminobenzoyl)-GFSPFQQ-(N-(2,4-dinitrophenyl)ethylenediamine) + H2O -> (o-aminobenzoyl)-GFSP + FQQ-(N-(2,4-dinitrophenyl)ethylenediamine) + (o-aminobenzoyl)-GF + SPFQQ-(N-(2,4-dinitrophenyl)ethylenediamine) [Oliveira 2001]; (o-aminobenzoyl)-GFSPFR-(N-(2,4-dinitrophenyl)ethylenediamine) + H2O -> (o-aminobenzoyl)-GF + SPFR-(N-(2,4-dinitrophenyl)ethylenediamine) (72% of the activity with (o-aminobenzoyl)-GFSPFRQ-(N-(2,4-dinitrophenyl)ethylenediamine)) [Oliveira 2001]; (o-aminobenzoyl)-GFSPFRA-(N-(2,4-dinitrophenyl)ethylenediamine) + H2O -> (o-aminobenzoyl)-GFSP + FRA-(N-(2,4-dinitrophenyl)ethylenediamine) [Oliveira 2001]; (o-aminobenzoyl)-GFSPFRE-(N-(2,4-dinitrophenyl)ethylenediamine) + H2O -> (o-aminobenzoyl)-GFSP + FRE-(N-(2,4-dinitrophenyl)ethylenediamine) [Oliveira 2001]
Substrates and products in Rattus norvegicus: (o-aminobenzoyl)-GFSPFRF-(N-(2,4-dinitrophenyl)ethylenediamine) + H2O -> (o-aminobenzoyl)-GFSP + FRF-(N-(2,4-dinitrophenyl)ethylenediamine) [Oliveira 2001]; (o-aminobenzoyl)-GFSPFRI-(N-(2,4-dinitrophenyl)ethylenediamine) + H2O -> (o-aminobenzoyl)-GFSP + FRI-(N-(2,4-dinitrophenyl)ethylenediamine) [Oliveira 2001]; (o-aminobenzoyl)-GFSPFRL-(N-(2,4-dinitrophenyl)ethylenediamine) + H2O -> (o-aminobenzoyl)-GFSP + FRL-(N-(2,4-dinitrophenyl)ethylenediamine) [Oliveira 2001]; (o-aminobenzoyl)-GFSPFRN-(N-(2,4-dinitrophenyl)ethylenediamine) + H2O -> (o-aminobenzoyl)-GFSP + FRN-(N-(2,4-dinitrophenyl)ethylenediamine) [Oliveira 2001]; (o-aminobenzoyl)-GFSPFRP-(N-(2,4-dinitrophenyl)ethylenediamine) + H2O -> (o-aminobenzoyl)-GFSP + FRP-(N-(2,4-dinitrophenyl)ethylenediamine) [Oliveira 2001]; (o-aminobenzoyl)-GFSPFRQ-(N-(2,4-dinitrophenyl)ethylenediamine) + H2O -> (o-aminobenzoyl)-GFSP + FRQ-(N-(2,4-dinitrophenyl)ethylenediamine) [Oliveira 2001]; (o-aminobenzoyl)-GFSPFRR-(N-(2,4-dinitrophenyl)ethylenediamine) + H2O -> (o-aminobenzoyl)-GFSP + FRR-(N-(2,4-dinitrophenyl)ethylenediamine) [Oliveira 2001]; (o-aminobenzoyl)-GFSPFRS-(N-(2,4-dinitrophenyl)ethylenediamine) + H2O -> (o-aminobenzoyl)-GFSP + FRS-(N-(2,4-dinitrophenyl)ethylenediamine) [Oliveira 2001]; (o-aminobenzoyl)-GFSPFRSSRIGEIKEEQ-(N-(2,4-dinitrophenyl)ethylenediamine) + H2O -> (o-aminobenzoyl)-GFSPFRS + SRIGEIKEEQ-(N-(2,4-dinitrophenyl)ethylenediamine) (14% of the activity with (o-aminobenzoyl)-GFSPFRSSRQ-(N-(2,4-dinitrophenyl)ethylenediamine)) [Oliveira 2001]; (o-aminobenzoyl)-GFSPFRSSRQ-(N-(2,4-dinitrophenyl)ethylenediamine) + H2O -> (o-aminobenzoyl)-GFSPFRS + SRQ-(N-(2,4-dinitrophenyl)ethylenediamine) (8% of the activity with (o-aminobenzoyl)-GFSPFRQ-(N-(2,4-dinitrophenyl)ethylenediamine)) [Oliveira 2001]; (o-aminobenzoyl)-GFSPFSQ-(N-(2,4-dinitrophenyl)ethylenediamine) + H2O -> (o-aminobenzoyl)-GFSP + FSQ-(N-(2,4-dinitrophenyl)ethylenediamine) + (o-aminobenzoyl)-GF + SPFSQ-(N-(2,4-dinitrophenyl)ethylenediamine) [Oliveira 2001]; (o-aminobenzoyl)-GFSPHRQ-(N-(2,4-dinitrophenyl)ethylenediamine) + H2O -> (o-aminobenzoyl)-GFSP + HRQ-(N-(2,4-dinitrophenyl)ethylenediamine) [Oliveira 2001]; (o-aminobenzoyl)-GFSPIRQ-(N-(2,4-dinitrophenyl)ethylenediamine) + H2O -> (o-aminobenzoyl)-GFSP + IRQ-(N-(2,4-dinitrophenyl)ethylenediamine) + (o-aminobenzoyl)-GF + SPIRQ-(N-(2,4-dinitrophenyl)ethylenediamine) [Oliveira 2001]; (o-aminobenzoyl)-GFSPLRQ-(N-(2,4-dinitrophenyl)ethylenediamine) + H2O -> (o-aminobenzoyl)-GFSP + LRQ-(N-(2,4-dinitrophenyl)ethylenediamine) + (o-aminobenzoyl)-GF + SPLRQ-(N-(2,4-dinitrophenyl)ethylenediamine) [Oliveira 2001]
Substrates and products in Rattus norvegicus: (o-aminobenzoyl)-GFSPNRQ-(N-(2,4-dinitrophenyl)ethylenediamine) + H2O -> (o-aminobenzoyl)-GFSP + NRQ-(N-(2,4-dinitrophenyl)ethylenediamine) [Oliveira 2001]; (o-aminobenzoyl)-GFSPQRQ-(N-(2,4-dinitrophenyl)ethylenediamine) + H2O -> (o-aminobenzoyl)-GFSP + QRQ-(N-(2,4-dinitrophenyl)ethylenediamine) [Oliveira 2001]; (o-aminobenzoyl)-GFSPRRQ-(N-(2,4-dinitrophenyl)ethylenediamine) + H2O -> (o-aminobenzoyl)-GFSP + RRQ-(N-(2,4-dinitrophenyl)ethylenediamine) [Oliveira 2001]; (o-aminobenzoyl)-GFSPSRQ-(N-(2,4-dinitrophenyl)ethylenediamine) + H2O -> (o-aminobenzoyl)-GFSP + SRQ-(N-(2,4-dinitrophenyl)ethylenediamine) [Oliveira 2001]; (o-aminobenzoyl)-GFSQFRQ-(N-(2,4-dinitrophenyl)ethylenediamine) + H2O -> (o-aminobenzoyl)-GFSQ + FRQ-(N-(2,4-dinitrophenyl)ethylenediamine) [Oliveira 2001]; (o-aminobenzoyl)-GFSRFRQ-(N-(2,4-dinitrophenyl)ethylenediamine) + H2O -> (o-aminobenzoyl)-GFSR + FRQ-(N-(2,4-dinitrophenyl)ethylenediamine) [Oliveira 2001]; (o-aminobenzoyl)-GFSSFRQ-(N-(2,4-dinitrophenyl)ethylenediamine) + H2O -> (o-aminobenzoyl)-GFSS + FRQ-(N-(2,4-dinitrophenyl)ethylenediamine) [Oliveira 2001]; (o-aminobenzoyl)-GFSXFRQ-(N-(2,4-dinitrophenyl)ethylenediamine) + H2O -> ? [Oliveira 2001]; (o-aminobenzoyl)-GHSPFRQ-(N-(2,4-dinitrophenyl)ethylenediamine) + H2O -> (o-aminobenzoyl)-GHSP + FRQ-(N-(2,4-dinitrophenyl)ethylenediamine) [Oliveira 2001]; (o-aminobenzoyl)-GISPFRQ-(N-(2,4-dinitrophenyl)ethylenediamine) + H2O -> (o-aminobenzoyl)-GISP + FRQ-(N-(2,4-dinitrophenyl)ethylenediamine) [Oliveira 2001]; (o-aminobenzoyl)-GLSPFRQ-(N-(2,4-dinitrophenyl)ethylenediamine) + H2O -> (o-aminobenzoyl)-GLSP + FRQ-(N-(2,4-dinitrophenyl)ethylenediamine) [Oliveira 2001]; (o-aminobenzoyl)-GNSPFRQ-(N-(2,4-dinitrophenyl)ethylenediamine) + H2O -> (o-aminobenzoyl)-GNSP + FRQ-(N-(2,4-dinitrophenyl)ethylenediamine) [Oliveira 2001]; (o-aminobenzoyl)-GPSPFRQ-(N-(2,4-dinitrophenyl)ethylenediamine) + H2O -> (o-aminobenzoyl)-GPSP + FRQ-(N-(2,4-dinitrophenyl)ethylenediamine) [Oliveira 2001]; (o-aminobenzoyl)-GQSPFRQ-(N-(2,4-dinitrophenyl)ethylenediamine) + H2O -> (o-aminobenzoyl)-GQSP + FRQ-(N-(2,4-dinitrophenyl)ethylenediamine) [Oliveira 2001]; (o-aminobenzoyl)-GRSPFRQ-(N-(2,4-dinitrophenyl)ethylenediamine) + H2O -> (o-aminobenzoyl)-GRSP + FRQ-(N-(2,4-dinitrophenyl)ethylenediamine) [Oliveira 2001]; (o-aminobenzoyl)-GSSPFRQ-(N-(2,4-dinitrophenyl)ethylenediamine) + H2O -> (o-aminobenzoyl)-GSSP + FRQ-(N-(2,4-dinitrophenyl)ethylenediamine) [Oliveira 2001]; (o-aminobenzoyl)-HFSPFRQ-(N-(2,4-dinitrophenyl)ethylenediamine) + H2O -> (o-aminobenzoyl)-HFSP + FRQ-(N-(2,4-dinitrophenyl)ethylenediamine) [Oliveira 2001]
Substrates and products in Rattus norvegicus: (o-aminobenzoyl)-IFSPFRQ-(N-(2,4-dinitrophenyl)ethylenediamine) + H2O -> (o-aminobenzoyl)-IFSP + FRQ-(N-(2,4-dinitrophenyl)ethylenediamine) + (o-aminobenzoyl)-IF + SPFRQ-(N-(2,4-dinitrophenyl)ethylenediamine) [Oliveira 2001]; (o-aminobenzoyl)-LFSPFRQ-(N-(2,4-dinitrophenyl)ethylenediamine) + H2O -> (o-aminobenzoyl)-LFSP + FRQ-(N-(2,4-dinitrophenyl)ethylenediamine) + (o-aminobenzoyl)-LF + SPFRQ-(N-(2,4-dinitrophenyl)ethylenediamine) [Oliveira 2001]; (o-aminobenzoyl)-NFSPFRQ-(N-(2,4-dinitrophenyl)ethylenediamine) + H2O -> (o-aminobenzoyl)-NFSP + FRQ-(N-(2,4-dinitrophenyl)ethylenediamine) + (o-aminobenzoyl)-NF + SPFRQ-(N-(2,4-dinitrophenyl)ethylenediamine) [Oliveira 2001]; (o-aminobenzoyl)-QFSPFRQ-(N-(2,4-dinitrophenyl)ethylenediamine) + H2O -> (o-aminobenzoyl)-QFSP + FRQ-(N-(2,4-dinitrophenyl)ethylenediamine) + (o-aminobenzoyl)-QF + SPFRQ-(N-(2,4-dinitrophenyl)ethylenediamine) [Oliveira 2001]; (o-aminobenzoyl)-RFSPFRQ-(N-(2,4-dinitrophenyl)ethylenediamine) + H2O -> (o-aminobenzoyl)-RFSP + FRQ-(N-(2,4-dinitrophenyl)ethylenediamine) [Oliveira 2001]; (o-aminobenzoyl)-RPPGFSPFR-(N-(2,4-dinitrophenyl)ethylenediamine) + H2O -> (o-aminobenzoyl)-RPPGF + SPFR-(N-(2,4-dinitrophenyl)ethylenediamine) (33% of the activity with (o-aminobenzoyl)-GFSPFRQ-(N-(2,4-dinitrophenyl)ethylenediamine)) [Oliveira 2001]; (o-aminobenzoyl)-RPPGFSPFRQ-(N-(2,4-dinitrophenyl)ethylenediamine) + H2O -> (o-aminobenzoyl)-RPPGFSP + FRQ-(N-(2,4-dinitrophenyl)ethylenediamine) (85% of the activity with (o-aminobenzoyl)-GFSPFRQ-(N-(2,4-dinitrophenyl)ethylenediamine)) [Oliveira 2001]; (o-aminobenzoyl)-RPPGFSPFRSSRQ-(N-(2,4-dinitrophenyl)ethylenediamine) + H2O -> (o-aminobenzoyl)-RPPGFSPFRS + SRQ-(N-(2,4-dinitrophenyl)ethylenediamine) (23% of the activity with (o-aminobenzoyl)-GFSPFRQ-(N-(2,4-dinitrophenyl)ethylenediamine)) [Oliveira 2001]; (o-aminobenzoyl)-SFSPFRQ-(N-(2,4-dinitrophenyl)ethylenediamine) + H2O -> (o-aminobenzoyl)-SFSP + FRQ-(N-(2,4-dinitrophenyl)ethylenediamine) + (o-aminobenzoyl)-SF + SPFRQ-(N-(2,4-dinitrophenyl)ethylenediamine) [Oliveira 2001]; no activity with (o-aminobenzoyl)-LGMISLMKRPPGFSPFRSSRI-NH2 [Oliveira 2001]; 7-methoxycoumarin-4-acetyl-Pro-Leu-Gly-Pro-D-Lys-(2,4-dinitrophenyl) + H2O -> ? [Steer 2002]; o-aminobenzoyl-Gly-Gly-Phe-Leu-Arg-Val-(2,4-dinitrophenyl)ethylenediamine + H2O -> ? [Portaro 2001]; 7-methoxycoumaryl-4-acetyl-Pro-Leu-Gly-D-Lys-(2,4-dinitrophenyl) + H2O -> ? [Lew 2001]; 7-methoxycoumarin-4-acetyl-Pro-Leu-Gly-Pro-Lys-(2,4-dinitrophenyl) + H2O -> ? [Sigman 2003]
Substrates and products in Rattus norvegicus: 7-methoxycoumarin-4-acetyl-Pro-Leu-Gly-Pro-Lys-dinitrophenyl + H2O -> ? [Sigman 2003]; 7-methoxycoumatin-4-acetyl-Pro-Leu-Gly-Pro-D-Lys-(2,4-dinitrophenyl) + H2O -> ? [Rioli 2003]; angiotensin I + H2O -> ? (33.5% of the activity with bradykinin) [Rioli 2003]; angiotensin II + H2O -> ? (7% of the activity with bradykinin) [Rioli 2003]; bradykinin + H2O -> ? [Rioli 2003]; LVVYPWTQRY + H2O -> ? (0.72% of the activity with bradykinin, cleavage sites: LVVYP-/-W-/-T-/-Q-/-RY) [Rioli 2003]; PVNFKFLSH + H2O -> ? (140% of the activity with bradykinin, cleavage sites: PVNF-/-K-/-F-/-LSH) [Rioli 2003]; VVYPWTQRY + H2O -> ? (10.6% of the activity with bradykinin, cleavage sites: VVYPW-/-T-/-Q-/-RY) [Rioli 2003]; (o-aminobenzoyl)-Phe-Arg-Lys-(dinitrophenyl-proline) + H2O -> (o-aminobenzoyl)-Phe-Arg + Lys-(dinitrophenyl-proline) [Molina 2000]; (o-aminobenzoyl)-RPPGFSPFR-(N-(2,4-dinitrophenyl)ethylenediamine) + H2O -> (o-aminobenzoyl)-RPPGF + SPFR-(N-(2,4-dinitrophenyl)ethylenediamine) [Molina 2000]; (o-aminobenzoyl)-RPPGFSPFRQ-(N-(2,4-dinitrophenyl)ethylenediamine) + H2O -> (o-aminobenzoyl)-RPPGFSP + FRQ-(N-(2,4-dinitrophenyl)ethylenediamine) [Molina 2000]; N-succinyl-Gly-Pro-4-methylcoumaryl-7-amide + H2O -> ? [Molina 2000]; 7-methoxycoumarin-4-acetyl-(L-Ala-L-Lys(2,4-dinitrophenyl))-bradykinin + H2O -> ? [Sigman 2005]; conformational changes due to chemical denaturation are directly correlated with a change in substrate specificity [Sigman 2005]; 2-aminobenzoyl-GGFLRRDQ-(N-(2,4-dinitrophenyl)-ethylenediamine) + H2O -> 2-aminobenzoyl-GGFL + RRDQ-(N-(2,4-dinitrophenyl)-ethylenediamine) + 2-aminobenzoyl-GGFLR + RDQ-(N-(2,4-dinitrophenyl)-ethylenediamine) (absence of Ca2+, 37% cleavage of R-R bond and 63% cleavage of L-R bond. Presence of 50 mM Ca2+, 74% cleavage of R-R bond and 26% of L-R bond) [Oliveira 2005]; 2-aminobenzoyl-GGFLRRVQ-(N-(2,4-dinitrophenyl)-ethylenediamine) + H2O -> 2-aminobenzoyl-GGFL + RRVQ-(N-(2,4-dinitrophenyl)-ethylenediamine) + 2-aminobenzoyl-GGFLR + RVQ-(N-(2,4-dinitrophenyl)-ethylenediamine) (product: absence of Ca2+, 64% cleavage of R-R bond and 36% cleavage of L-R bond. Presence of 50 mM Ca2+, 79% cleavage of R-R bond and 21% of L-R bond) [Oliveira 2005]; enzyme is involved in degradation of proteasomal products of 9-17 residues. No substrates: proteasomal degradation peptides of 18-24 residues [Saric 2004]; peptides of 9-17 residues generated by proteasomal degradation of casein + H2O -> peptides of 6-9 residues [Saric 2004]

References:
[Dahms 1992] Dahms, P.; Mentlein, R. Purification of the main somatostatin-degrading proteases from rat and pig brains, their action on other neuropeptides, and their identification as endopeptidases 24.15 and 24.16 (1992), Eur. J. Biochem., 208, 145-154.
[McKie 1995] McKie, N.; Dando, P.M.; Brown, M.A.; Barrett, A.J. Rat thimet oligopeptidase: large-scale expression in Escherichia coli and characterization of the recombinant enzyme (1995), Biochem. J., 309, 203-207.
[Tisljar 1990] Tisljar, U.; Barrett, A.J. Thiol-dependent metallo-endopeptidase characteristics of Pz-peptidase in rat and rabbit (1990), Biochem. J., 267, 531-533.
[Orlowski 1989] Orlowski, M.; Reznik, S.; Ayala, J.; Pierotti, A.R. Endopeptidase 24.15 from rat testes. Isolation of the enzyme and its specificity toward synthetic and natural peptides, including enkephalin-containing peptides (1989), Biochem. J., 261, 951-958.
[Barrett 1995] Barrett, A.J.; Brown, M.A.; Dando, P.M.; Knight, C.G.; McKie, N.; Rawlings, N.D.; Serizawa, A. Thimet oligopeptidase and oligopeptidase M or neurolysin (1995), Methods Enzymol., 248, 529-556.
[Pierotti 1990] Pierotti, A.; Dong, K.W.; Glucksman, M.J.; Orlowski, M.; Roberts, J.L. Molecular cloning and primary structure of rat testes metalloendopeptidase EC 3.4.24.15 [published erratum appears in Biochemistry 1994 Jan 18;33(2):622] (1990), Biochemistry, 29, 10323-10329.
[Orlowski 1983] Orlowski, M.; Michaud, C.; Chu, T.G. A soluble metalloendopeptidase from rat brain. Purification of the enzyme and determination of specificity with synthetic and natural peptides (1983), Eur. J. Biochem., 135, 81-88.
[Shrimpton 2000] Shrimpton, C.N.; Abbenante, G.; Lew, R.A.; Smith, A.I. Development and characterization of novel potent and stable inhibitors of endopeptidase EC 3.4.24.15 (2000), Biochem. J., 345, 351-356.
[Oliveira 2001] Oliveira, V.; Campos, M.; Melo, R.L.; Ferro, E.S.; Camargo, A.C.; Juliano, M.A.; Juliano, L. Substrate specificity characterization of recombinant metallo oligo-peptidases thimet oligopeptidase and neurolysin (2001), Biochemistry, 40, 4417-4425.
[Steer 2002] Steer, D.; Lew, R.; Perlmutter, P.; Smith, A.I.; Aguilar, M.I. Inhibitors of metalloendopeptidase EC 3.4.24.15 and EC 3.4.24.16 stabilized against proteolysis by the incorporation of beta-amino acids (2002), Biochemistry, 41, 10819-10826.
[Portaro 2001] Portaro, F.C.; Hayashi, M.A.; Silva, C.L.; de Camargo, A.C. Free ATP inhibits thimet oligopeptidase (EC 3.4.24.15) activity, induces autophosphorylation in vitro, and controls oligopeptide degradation in macrophage (2001), Eur. J. Biochem., 268, 887-894.
[Lew 2001] Lew, R.A.; Boulos, E.; Stewart, K.M.; Perlmutter, P.; Harte, M.F.; Bond, S.; Reeve, S.B.; Norman, M.U.; Lew, M.J.; Aguilar, M.I.; Smith, I. Substrate analogues incorporating b-amino acids: potential application for peptidase inhibition (2001), FASEB J., 15, 1664-1666.
[Sigman 2003] Sigman, J.A.; Edwards, S.R.; Pabon, A.; Glucksman, M.J.; Wolfson, A.J. pH dependence studies provide insight into the structure and mechanism of thimet oligopeptidase (EC 3.4.24.15) (2003), FEBS Lett., 545, 224-228.
[Rioli 2003] Rioli, V.; Gozzo, F.C.; Heimann, A.S.; Linardi, A.; Krieger, J.E.; Shida, C.S.; Almeida, P.C.; Hyslop, S.; Eberlin, M.N.; Ferro, E.S. Novel natural peptide substrates for endopeptidase 24.15, neurolysin, and angiotensin-converting enzyme (2003), J. Biol. Chem., 278, 8547-8555.
[Molina 2000] Molina, H.M.; Carmona, A.K.; Kouyoumdjian, M.; Borges, D.R. Thimet oligopeptidase EC 3.4.24.15 is a major liver kininase (2000), Life Sci., 67, 509-520.
[Sigman 2005] Sigman, J.A.; Patwa, T.H.; Tablante, A.V.; Joseph, C.D.; Glucksman, M.J.; Wolfson, A.J. Flexibility in substrate recognition by thimet oligopeptidase as revealed by denaturation studies (2005), Biochem. J., 388, 255-261.
[Oliveira 2005] Oliveira, V.; Garrido, P.A.; Rodrigues, C.C.; Colquhoun, A.; Castro, L.M.; Almeida, P.C.; Shida, C.S.; Juliano, M.A.; Juliano, L.; Camargo, A.C.; Hyslop, S.; Roberts, J.L.; Grum-Tokars, V.; Glucksman, M.J.; Ferro, E.S. Calcium modulates endopeptidase 24.15 (EC 3.4.24.15) membrane association, secondary structure and substrate specificity (2005), FEBS J., 272, 2978-2992.
[Saric 2004] Saric, T.; Graef, C.I.; Goldberg, A.L. Pathway for degradation of peptides generated by proteasomes: a key role for thimet oligopeptidase and other metallopeptidases (2004), J. Biol. Chem., 279, 46723-46732.
[Jeske 2006] Jeske, N.A.; Berg, K.A.; Cousins, J.C.; Ferro, E.S.; Clarke, W.P.; Glucksman, M.J.; Roberts, J.L. Modulation of bradykinin signaling by EP24.15 and EP24.16 in cultured trigeminal ganglia (2006), J. Neurochem., 97, 13-21.
[Ahmed 2005] Ahmed, M.M.; Arif, M.; Chikuma, T.; Kato, T. Pentylenetetrazol-induced seizures affect the levels of prolyl oligopeptidase, thimet oligopeptidase and glial proteins in rat brain regions, and attenuation by MK-801 pretreatment (2005), Neurochem. Int., 47, 248-259.
[Machado 2007] Machado, M.F.; Rioli, V.; Dalio, F.M.; Castro, L.M.; Juliano, M.A.; Tersariol, I.L.; Ferro, E.S.; Juliano, L.; Oliveira, V. The role of Tyr605 and Ala607 of thimet oligopeptidase and Tyr606 and Gly608 of neurolysin in substrate hydrolysis and inhibitor binding (2007), Biochem. J., 404, 279-288.
[Demasi 2008] Demasi, M.; Piassa Filho, G.M.; Castro, L.M.; Ferreira, J.C.; Rioli, V.; Ferro, E.S. Oligomerization of the cysteinyl-rich oligopeptidase EP24.15 is triggered by S-glutathionylation (2008), Free Radic. Biol. Med., 44, 1180-1190.
[Bruce 2008] Bruce, L.A.; Sigman, J.A.; Randall, D.; Rodriguez, S.; Song, M.M.; Dai, Y.; Elmore, D.E.; Pabon, A.; Glucksman, M.J.; Wolfson, A.J. Hydrogen bond residue positioning in the 599-611 loop of thimet oligopeptidase is required for substrate selection (2008), FEBS J., 275, 5607-5617.
[Berti 2009] Berti, D.A.; Morano, C.; Russo, L.C.; Castro, L.M.; Cunha, F.M.; Zhang, X.; Sironi, J.; Klitzke, C.F.; Ferro, E.S.; Fricker, L.D. Analysis of intracellular substrates and products of thimet oligopeptidase (EC 3.4.24.15) in human embryonic kidney 293 cells (2009), J. Biol. Chem., 284, 14105-14116.
[Wu 1997] Wu, T.J.; Pierotti, A.R.; Jakubowski, M.; Sheward, W.J.; Glucksman, M.J.; Smith, A.I.; King, J.C.; Fink, G.; Roberts, J.L. Endopeptidase EC 3.4.24.15 presence in the rat median eminence and hypophysial portal blood and its modulation of the luteinizing hormone surge (1997), J. Neuroendocrinol., 9, 813-822.
[Cleverly 2010] Cleverly, K.; Wu, T.J. Is the metalloendopeptidase EC 3.4.24.15 (EP24.15), the enzyme that cleaves luteinizing hormone-releasing hormone (LHRH), an activating enzyme? (2010), Reproduction, 139, 319-330.
[Dalio 2012] Dalio, F.M.; Visniauskas, B.; Bicocchi, E.S.; Perry, J.C.; Freua, R.; Gesteira, T.F.; Nader, H.B.; Machado, M.F.; Tufik, S.; Ferro, E.S.; Andersen, M.L.; Toledo, C.A.; Chagas, J.R.; Oliveira, V. Acute cocaine treatment increases thimet oligopeptidase in the striatum of rat brain (2012), Biochem. Biophys. Res. Commun., 419, 724-727.
[Simoes 2014] Simoes, P.S.; Visniauskas, B.; Perosa, S.R.; Yacubian, E.M.; Centeno, R.; Canzian, M.; Lopes-Cendes, I.; Maurer Morelli, C.V.; Carrete, H.; Cavalheiro, E.A.; Tufik, S.; Chagas, J.R.; Mazzacoratti, M.d.a..G. Expression and activity of thimet oligopeptidase (TOP) are modified in the hippocampus of subjects with temporal lobe epilepsy (TLE) (2014), Epilepsia, 55, 754-762.
[Pereira 2013] Pereira, M.G.; Souza, L.L.; Becari, C.; Duarte, D.A.; Camacho, F.R.; Oliveira, J.A.; Gomes, M.D.; Oliveira, E.B.; Salgado, M.C.; Garcia-Cairasco, N.; Costa-Neto, C.M. Angiotensin II-independent angiotensin-(1-7) formation in rat hippocampus: involvement of thimet oligopeptidase (2013), Hypertension, 62, 879-885.
[Icimoto 2017] Icimoto, M.Y.; Ferreira, J.C.; Yokomizo, C.H.; Bim, L.V.; Marem, A.; Gilio, J.M.; Oliveira, V.; Nantes, I.L. Redox modulation of thimet oligopeptidase activity by hydrogen peroxide (2017), FEBS Open Bio, 7, 1037-1050 .